ANG, angiogenin, ribonuclease, RNase A family, 5 (Homo sapiens)

Lipid-related gene in the LIPID MAPS Proteome Database (LMP005499). Gene ID 283. UniProt P03950.

Synonyms: ALS9; HEL168; RAA1; RNASE4; RNASE5
Map Location: 14q11.1-q11.2
EC Number: 3.1.27.-
Summary: The protein encoded by this gene is an exceedingly potent mediator of new blood vessel formation. It hydrolyzes cellular tRNAs resulting in decreased protein synthesis and is similar to pancreatic ribonuclease. In addition, the mature peptide has antimicrobial activity against some bacteria and fungi, including S. pneumoniae and C. albicans. Alternative splicing results in two transcript variants encoding the same protein. This gene and the gene that encodes ribonuclease, RNase A family, 4 share promoters and 5' exons. Each gene splices to a unique downstream exon that contains its complete coding region. [provided by RefSeq, Aug 2014]
Disease: Amyotrophic lateral sclerosis 9 (ALS9) [MIM
Function: Binds to actin on the surface of endothelial cells; once bound, angiogenin is endocytosed and translocated to the nucleus. Stimulates ribosomal RNA synthesis including that containing the initiation site sequences of 45S rRNA. Cleaves tRNA within anticodon loops to produce tRNA-derived stress-induced fragments (tiRNAs) which inhibit protein synthesis and triggers the assembly of stress granules (SGs). Angiogenin induces vascularization of normal and malignant tissues. Angiogenic activity is regulated by interaction with RNH1 in vivo. {ECO
Similarity: Belongs to the pancreatic ribonuclease family.
Subcellular Location: Secreted, extracellular space, extracellular matrix, basement membrane. Nucleus, nucleolus. Note=Rapidly endocytosed by target cells and translocated to the nucleus where it accumulates in the nucleolus and binds to DNA.
Subunit: Interacts with and forms a tight 1:1 complex with RNH1. Dimerization of two such complexes may occur. {ECO
Tissue Specificity: Expressed predominantly in the liver. Also detected in endothelial cells and spinal cord neurons.
GO function: DNA binding (IC); actin binding (IDA); copper ion binding (IDA); endonuclease activity (TAS); heparin binding (IDA); peptide binding (IDA); rRNA binding (TAS); receptor binding (IDA); ribonuclease activity (IDA)
GO process: RNA phosphodiester bond hydrolysis (IDA); actin filament polymerization (ISS); activation of phospholipase A2 activity (IMP); activation of phospholipase C activity (IMP); activation of protein kinase B activity (IMP); angiogenesis (IMP); cell communication (NAS); cell death (IEA); cell migration (IMP); diacylglycerol biosynthetic process (IDA); homeostatic process (NAS); negative regulation of smooth muscle cell proliferation (IDA); negative regulation of translation (IEA); nucleic acid phosphodiester bond hydrolysis (TAS); oocyte maturation (NAS); ovarian follicle development (NAS); placenta development (NAS); positive regulation of endothelial cell proliferation (IDA); positive regulation of phosphorylation (IDA); positive regulation of protein secretion (IDA); rRNA transcription (IMP); response to hormone (IDA); response to hypoxia (IDA)
GO component: angiogenin-PRI complex (IPI); basal lamina (IDA); extracellular space (IDA); extracellular vesicular exosome (IDA); growth cone (ISS); neuronal cell body (ISS); nucleolus (ISS); nucleus (IDA)
Domains: Pancreatic ribonuclease; Ribonuclease A, active site; Ribonuclease A-domain